Pathway figure: Schematic presentation of the mechanism involved in the promotion of regulated necrosis in response to ATG7-enhanced impaired autophagy in our AP model
Paper: ATG7-enhanced impaired autophagy exacerbates acute pancreatitis by promoting regulated necrosis via the miR-30b-5p/CAMKII pathway. Liang Ji, et al. Cell Death Dis. 2022 Mar;13(3):211. PMC8901675, F6

Caption: AP acute pancreatitis, ATP adenosine triphosphate, CAMKII calcium/calmodulin-dependent protein kinase II, HMGB1 high mobility group protein B1, Na-TC sodium taurocholate.
